Model for the regulation of transporter endocytosis by intracellular signaling through arrestin-related protein activation
A molecular switch on an arrestin-like protein relays glucose signaling to transporter endocytosis. Michel Becuwe, et al. J Cell Biol. 2012 Jan 23;196(2):247-259. PMC3265958, F5

Model for the regulation of transporter endocytosis by intracellular signaling through arrestin-related protein activation. When yeast cells are grown in lactate medium, Snf1, the yeast AMPK homologue, is active and phosphorylates Rod1 to inactivate it (red arrows). Glucose addition triggers Jen1 endocytosis, which depends on Rod1 activation through its PP1-mediated dephosphorylation and subsequent Rsp5-mediated ubiquitylation, which are coordinated by 14-3-3 proteins (green arrows). The subcellular compartment at which Rod1 acts on Jen1 endocytosis may be the plasma membrane, or internal compartments (dashed lines). See the Discussion for details. Noteworthy, the Snf1/PP1 pathway also controls the transcriptional reprogramming of cells in response to glucose fluctuation, including the expression of the JEN1 gene (), illustrating a robust physiological regulation in which transcriptional and post-translational events are coordinated.

Automatic matches of the figure's words to Homo sapiens gene names (unchecked): YWHAQ, PTBP3, NEDD4L
